# References for The Cleft Lip and Palate Transmembrane Protein 1 (Clptm1) Family (TC 8.A.125)

Ge, Y., Y. Kang, R.M. Cassidy, K.M. Moon, R. Lewis, R.O.L. Wong, L.J. Foster, and A.M. Craig. (2018). Clptm1 Limits Forward Trafficking of GABA Receptors to Scale Inhibitory Synaptic Strength. Neuron. 97: 596-610.e8.
Wang, Y., A.K. Menon, Y. Maki, Y.S. Liu, Y. Iwasaki, M. Fujita, P.A. Guerrero, D.V. Silva, P.H. Seeberger, Y. Murakami, and T. Kinoshita. (2022). Genome-wide CRISPR screen reveals CLPTM1L as a lipid scramblase required for efficient glycosylphosphatidylinositol biosynthesis. Proc. Natl. Acad. Sci. USA 119: e2115083119.
Yamamoto, K., A. Okamoto, S. Isonishi, K. Ochiai, and Y. Ohtake. (2001). A novel gene, CRR9, which was up-regulated in CDDP-resistant ovarian tumor cell line, was associated with apoptosis. Biochem. Biophys. Res. Commun. 280: 1148-1154.